S-demethyllincomycin (cpd46848) in ModelSEED biochemistry

formula C17H33N2O6S, charge 1, mass 393.517; SMILES CCC[C@@H]1C[C@@H](C(=O)N[C@@H]([C@H]2O[C@H](S)[C@H](O)[C@@H](O)[C@H]2O)[C@@H](C)O)[NH+](C)C1; InChIKey RKEMBHQKXHHPHX-AVXYAQEDSA-O

MetaCyc CPD-22835

Formed in:
- H2O + lincomycin-S-cysteine conjugate <=> L-Serine + S-demethyllincomycin (rxn59962)
Consumed in:
- S-Adenosyl-L-methionine + S-demethyllincomycin <=> S-Adenosyl-homocysteine + H+ + lincomycin A (rxn57008)